gibberellin 2beta-dioxygenase
EC 1.14.11.13
Class: Oxidoreductases > Acting on paired donors, with incorporation or reduction of molecular oxygen > With 2-oxoglutarate as one donor, and incorporation of one atom of oxygen into each donor
Systematic name: (gibberellin-1),2-oxoglutarate:oxygen oxidoreductase (2beta-hydroxylating)
Also called: gibberellin 2beta-hydroxylase

Reaction
- gibberellin 1 + 2-oxoglutarate + O2 = 2beta-hydroxygibberellin 1 + succinate + CO2

Reactions in KEGG
- Gibberellin A20 + 2-Oxoglutarate + Oxygen <=> Gibberellin A29 + Succinate + CO2 (R03809)
- Gibberellin A9 + 2-Oxoglutarate + Oxygen <=> Gibberellin A51 + Succinate + CO2 (R06337)
- Gibberellin A4 + 2-Oxoglutarate + Oxygen <=> Gibberellin A34 + Succinate + CO2 (R06338)
- Gibberellin A34 <=> Gibberellin A34-catabolite (R06342)
- Gibberellin A51 <=> Gibberellin A51-catabolite (R06343)
- Gibberellin A29 <=> Gibberellin A29-catabolite (R06344)
- Gibberellin A8 <=> Gibberellin A8-catabolite (R06345)
- Gibberellin A1 + 2-Oxoglutarate + Oxygen <=> Gibberellin A8 + Succinate + CO2 (R03008)

Substrates
- gibberellin 1; 2-oxoglutarate; O2

Products
- 2beta-hydroxygibberellin 1; succinate; CO2

Pathways
- Diterpenoid biosynthesis (map00904)
- Biosynthesis of secondary metabolites (map01110)

Comment
- Also acts on a number of other gibberellins.

Orthologs
- gibberellin 2beta-dioxygenase (GA2ox, K04125): Arabidopsis GA2OX6, GA2OX2, GA2OX4, GA2OX7, ATGA2OX1, ATGA2OX3, AT3G47190, GA2OX8, AT5G58660

History
- EC 1.14.11.13 created 1990

References
- Smith VA and Macmillan J. The partial purification and characterisation of gibberellin 2beta-hydroxylases from seeds of Pisum sativum. Planta 167:9-18 (1986) PMID:24241725
